Gene expression profiling analysis reveals arsenic-induced cell cycle arrest and apoptosis in p53-proficient and p53-deficient cells through differential gene pathways
Gene expression profiling analysis reveals arsenic-induced cell cycle arrest and apoptosis in p53-proficient and p53-deficient cells through differential gene pathways. Xiaozhong Yu, et al. Toxicol Appl Pharmacol. ;233(3):389-403. PMC2677763

Cell cycle regulation pathway was modified from KEGG and a knowledge based pathways about NRf2-mediated oxidative stress response and IL6 and NFκB were built in GenMAPP program (www.gennmap.org) (). Differential gene expression was based on treatment versus control expression change (1.5-fold and p<0.05, t test). Red indicates a higher level of expression in the treatment while green indicates decreased level of expression in the treatments. Grey indicates that the selection criteria were not met but the gene is represented on the array. As3+ induced significant alterations in NRf2-mediated oxidative stress response pathway in both p53+/+ and p53−/− cells (). P53-dependent down-regulation of cell cycle regulatory genes in p53+/+ such as Cdc25B, Cdc25C, Ccnb1, Top2A, Ccnb2, Plk1, Cdc2, Chek2 were observed (). Activation of Gadd45a and Gadd45g, Chk1, Topa/b in p53−/− cells were observed. As3+ induced a significant down-regulation in canonical NFκB signaling and IL6 pathways in the p53−/− cells (C).

Text mining of the figure suggests these Homo sapiens genes: ATF4, GSTA5, GSTO1, ATF5, ATF3, FOS, SOD1, GSTA2, ATF2, GSTT2B, TP53, SOD2, GSTA1, GSTK1, ATF7IP, FOSB, ATF1, HMOX1, EPHX2, GSTT2, PRDX1, GSTA3, UGT8, MGST1, GSTZ1, GSTO2, SOD3, GSR, GSTM5, GSTM4, GSTP1, EPHX1, GPX3, GPX4, GPX7, MAFG, PRDX2, GSTA4, GSTM1, BATF, CAT, GSTM3, GPX2, JDP2, GPX5, KLHL1, MAFK, HMOX2, GSTM2, GPX1, IDH1, JUN, KEAP1, GGT5, KLHL10, GSS, MAFF, JUNB, FOSL1, FOSL2, GGT1, MAF
